# MYCN (MYCN proto-oncogene, bHLH transcription factor)

Organism: Homo sapiens
Source: PhosphoSitePlus regulatory sites

Modified sites with a known effect (3):
- T58 phosphorylation: KKFELLPtPPLSPSR | domain Myc_N | function: protein degradation; molecular association, regulation; ubiquitination; intracellular localization | protein binding: TRIM32 (induced); AurA (induced) | PMID 19111882; 25100564; 25175806; 37710961
- S62 phosphorylation: LLPTPPLsPSRGFAE | domain Myc_N | function: protein degradation; protein stabilization; molecular association, regulation; ubiquitination; intracellular localization | process: carcinogenesis, induced; cell growth, induced | protein binding: AurA (induced) | note: inhibits ubiquitination | PMID 19111882; 25100564; 25175806; 27571165; 34258104
- R65 methylation: TPPLSPSrGFAEHSS | domain Myc_N | function: protein stabilization | PMID 27571165

Protein type: DNA-binding; Oncoprotein; Transcription factor
UniProt: P04198
